MNXR161283: Phospholipid: diacylglycerol acyltransferase (16:1(9Z)/20:5(5Z,8Z,11Z,14Z,17Z)/18:3(6Z,9Z,12Z))

Reaction: 1,2-Diacyl-sn-glycerol(16:1(9Z)/20:5(5Z,8Z,11Z,14Z,17Z)) + Phosphatidylcholine(22:6(4Z,7Z,10Z,13Z,16Z,19Z)/18:3(6Z,9Z,12Z)) = 1-22:6(4Z,7Z,10Z,13Z,16Z,19Z)-2-lysophosphatidylcholine + Triacylglycerol (16:1(9Z)/20:5(5Z,8Z,11Z,14Z,17Z)/18:3(6Z,9Z,12Z))
Not balanced or not checked.

The same reaction in each source database:
- BiGG PLDAGAT_HDE_EPA_GLNA_PC_8_c (Phospholipid: diacylglycerol acyltransferase (16:1(9Z)/20:5(5Z,8Z,11Z,14Z,17Z)/18:3(6Z,9Z,12Z))): 1-22:6(4Z,7Z,10Z,13Z,16Z,19Z)-2-lysophosphatidylcholine + Triacylglycerol (16:1(9Z)/20:5(5Z,8Z,11Z,14Z,17Z)/18:3(6Z,9Z,12Z)) = 1,2-Diacyl-sn-glycerol(16:1(9Z)/20:5(5Z,8Z,11Z,14Z,17Z)) + Phosphatidylcholine(22:6(4Z,7Z,10Z,13Z,16Z,19Z)/18:3(6Z,9Z,12Z))
